Reaction: reduced [NADPH--hemoprotein reductase] + monacolin L carboxylate + O2 = oxidized [NADPH--hemoprotein reductase] + monacolin J carboxylate + H2O
Not balanced or not checked.

The same reaction in each source database:
- Rhea: monacolin L carboxylate + reduced [NADPH--hemoprotein reductase] + O2 = monacolin J carboxylate + oxidized [NADPH--hemoprotein reductase] + H2O + H(+)

Names: monacolin L hydroxylase
EC numbers: 1.14.14.125 (monacolin L hydroxylase)
Source identifiers: Rhea 29599
MetaNetX MNXR166593
